iberiotoxin
Rattus norvegicus, Comparative Toxicogenomics Database, MeSH C064719

Effects on cell and tissue processes:
- iberiotoxin inhibits the reaction [[NPPB protein co-treated with Calcium] results in increased positive regulation of large conductance calcium-activated potassium channel activity], in Ganglia, Spinal, Neurons (PMID 27687165)
- iberiotoxin inhibits the reaction [NPPB protein results in increased positive regulation of neuronal action potential], in Ganglia, Spinal, Neurons (PMID 27687165)
- [[4-Aminopyridine co-treated with 1H-(1,2,4)oxadiazolo(4,3-a)quinoxalin-1-one] co-treated with iberiotoxin] inhibits the reaction [linsidomine inhibits the reaction [Phenylephrine results in increased vasoconstriction]], in Mesenteric Arteries (PMID 11429390)
- [iberiotoxin co-treated with 4-Aminopyridine] inhibits the reaction [linsidomine inhibits the reaction [Phenylephrine results in increased vasoconstriction]], in Mesenteric Arteries (PMID 11429390)
- iberiotoxin inhibits the reaction [linsidomine inhibits the reaction [Phenylephrine results in increased vasoconstriction]], in Mesenteric Arteries (PMID 11429390)
- iberiotoxin inhibits the reaction [nothofagin inhibits the reaction [Phenylephrine results in increased vasoconstriction]], in Kidney (PMID 32554038)
- iberiotoxin results in increased vasoconstriction, in Mesenteric Arteries (PMID 16216988)
- iberiotoxin inhibits the reaction [tempol results in increased vasodilation], in Mesenteric Arteries (PMID 16216988)
- iberiotoxin inhibits the reaction [Resveratrol results in decreased vein smooth muscle contraction], in Portal Vein (PMID 23296904)
